Possible Homo sapiens genes, matched automatically to the figure's text: SRC, MT-CO2, FOS, JUN, RUNX2

Caption: Mechanosensors FAK and integrins. (A) Schematic representation of heterodimers of alpha and beta subunits of integrin connecting the ECM to cytoskeleton via binding to fibronectin. After perception of mechanical signals, integrins attach to actin, recruiting paxillin, talin, and vinculin in the focal adhesions and transmit the force to the cytoskeleton. This requires FAK phosphorylation and PYK2 and Src activation. The integrins and focal adhesion complexes lead to activation of RAS/Raf and MAPKs, resulting in ERK1/2 and p38 activation with subsequent transcription of Jun/fos and bone associated transcription factors. Integrin activation also induces NF-κB activation, leading to COX2 production required for osteoblast proliferation. (B) Mechanosome pathway of integrin-mediated mechanotransduction showing that shear stress triggers activation of NOS, sGC and PKGII complex via NO production and cGMP-mediated activation of PKGII, respectively. This leads to phosphorylation of SHP-1 and subsequent activation of Src, which is required for the activation of the MEK pathway activating ERK1/2. ERK is known to activate osteoblast proliferation and differentiation via transcription of fos and other osteogenic genes. The wide (yellow in online version) arrows indicate the known steps affected by mechanosignaling in the integrin and FAK signaling cascades. cGMP, cyclic guanosine monophosphate; COX2, cyclooxygenase 2; ECM, extracellular matrix; ERK1/2, extracellular signal regulated kinase 1/2; FAK, focal adhesion kinase; MAPK, mitogen activated protein kinases; MEK, mitogen activated protein kinase kinase; NF-κB, nuclear factor kappa B; NO, nitric oxide; NOS, nitric oxide synthase; PKGII, protein kinase GII; sGC, soluble guanylyl cyclase; SHP-1, small heterodimer partner-1. To see this illustration in color, the reader is referred to the web version of this article at www.liebertpub.com/ars
Paper: Mechanosignaling in Bone Health, Trauma and Inflammation. Derrick M. Knapik, et al. Antioxid Redox Signal. 2014 Feb 20;20(6):970-985. PMC3924811, FIG. 2.
Pathway figure: Mechanosignaling in Bone Health, Trauma and Inflammation
